Proposed working model for OsGRF6 enhancing grain yield and bacterial blight resistance in rice
OsGRF6‐OsYUCCA1/OsWRKY82 Signaling Cascade Upgrade Grain Yield and Bacterial Blight Resistance in Rice. Huanran Yuan, et al. Adv Sci (Weinh). 2024 Dec;11(46). PMC11633520, F7

Proposed working model for OsGRF6 enhancing grain yield and bacterial blight resistance in rice. Under normal circumstances, OsGRF6 regulates the expression of its downstream target gene OsYUCCA1, which in turn modulates genes involved in auxin metabolism, promoting the development of rice secondary branches to enhance grain yield. However, upon pathogen infection, while the expression level of OsYUCCA1 remains relatively constant, OsGRF6 transcription significantly increases. This upregulation activates OsWRKY82 expression, triggering the activation of disease‐responsive genes and accumulation of H2O2. Subsequently, OsGRF6 regulates genes in the JA metabolic pathway, thereby participating in the resistance process in rice

Automatic matches of the figure's words to Homo sapiens gene names (unchecked): GPSM2, PIN4, ASRGL1, ASZ1, RBPJ, DOCK6
